MYL12B (Homo sapiens): relations recorded in Comparative Toxicogenomics Database
Gene-to-gene relations here were derived automatically, often by joining two papers through a shared chemical. They need not mean that one gene acts on the other.

MYL12B has its expression controlled by ESR1 [PMID 20884965]; NOG [PMID 27188386].
MYL12B is affected by 17beta-estradiol [PMID 20068009, 20823114, 23019147]; 2,2',4,4'-Tetrabromodiphenyl ether [PMID 31675489]; 2,4,6-tribromophenol [PMID 31675489]; 2,4-dibromophenyl 2,4,6-tribromophenyl ether [PMID 31675489]; 3,3',5,5'-tetrabromobisphenol A [PMID 31675489]; Delta(9)-tetrahydrocannabinol [PMID 29691375, 32103029]; Resveratrol [PMID 23557933]; aflatoxin B1 [PMID 27153756]; all-trans-retinoic acid [PMID 33167477]; aristolochic acid A [PMID 33212167]; bis(2-ethylhexyl) phthalate [PMID 31163220]; bisphenol A [PMID 29097150, 29275510, 30903817, 31675489, 33221593, 37567409]; bucladesine [PMID 20823114]; cannabidiol [PMID 30096889]; cyclosporin A [PMID 25562108]; decabromodiphenyl ether [PMID 31675489]; dicrotophos [PMID 28302478]; diuron [PMID 35967413]; dorsomorphin [PMID 27188386]; doxorubicin [PMID 29803840]; genistein [PMID 20884965]; medroxyprogesterone acetate [PMID 20823114]; methotrexate [PMID 21678067]; paracetamol [PMID 29067470]; phenylmercury acetate [PMID 26272509, 27188386].
MYL12B is affected by valproic acid [PMID 23179753, 28001369, 29154799].